Organism: Homo sapiens
Source: miRTarBase
Content: experimentally tested microRNA to target interactions; genes are those of the organism named

Weak evidence from HITS-CLIP, PMID 23824327 (7):
- GAN (gigaxonin)
- TIRAP (TIR domain containing adaptor protein)
- UTP6 (UTP6 small subunit processome component)
- TLCD3A (TLC domain containing 3A)
- RORA (RAR related orphan receptor A)
- ZNF101 (zinc finger protein 101)
- ZNF519 (zinc finger protein 519)

Weak evidence from PAR-CLIP, HITS-CLIP, PMID 21572407 (1):
OIP5

Weak evidence from PAR-CLIP, PMID 20371350 (1):
ZNF557

Weak evidence from PAR-CLIP, PMID 21572407 (6):
ABHD2 LMNB1 PIP5K1A WIPF2 YOD1 ZNF264

Weak evidence from PAR-CLIP, PMID 22012620 (3):
- NONO (non-POU domain containing octamer binding)
- PRIM1 (DNA primase subunit 1)
- KLF3 (KLF transcription factor 3)

Weak evidence from PAR-CLIP, PMID 22291592 (1):
- IPO7 (importin 7)

Weak evidence from PAR-CLIP, PMID 23446348 (4):
WBP2, RRP36, SLC38A9, ABHD18

Weak evidence from PAR-CLIP, PMID 23592263 (5):
SGPL1, COL23A1, SREK1IP1, CILK1, QRFPR

Weak evidence from PAR-CLIP, PMID 24398324 (1):
NFATC2IP

Weak evidence from PAR-CLIP, PMID 26701625 (1):
- COX6C (cytochrome c oxidase subunit 6C)

microRNA: hsa-miR-8086
